enilconazole
Chrysemys picta, Comparative Toxicogenomics Database, MeSH C017435

Interactions in context:
- enilconazole inhibits the reaction [[6-fluorotestosterone co-treated with Norgestrel] binds to and results in increased activity of AR protein] (PMID 33049310)
- enilconazole binds to and results in increased activity of ESR1 protein (PMID 33049310)
- enilconazole binds to and results in decreased activity of THRA protein (PMID 33049310)
